HSD1590
Type: synthetic organic

Targets:
Rho associated coiled-coil containing protein kinase 1 [ROCK1] (inhibitor, inhibition; pKd 8.8; human; PMID 31330446)
Rho associated coiled-coil containing protein kinase 1 [ROCK1] (inhibitor, inhibition; pIC50 8.9; human; PMID 31330446)
Rho associated coiled-coil containing protein kinase 2 [ROCK2] (inhibitor, inhibition; pIC50 9.3; human; PMID 31330446)
Rho associated coiled-coil containing protein kinase 2 [ROCK2] (inhibitor, inhibition; pKd 7.9; human; PMID 31330446)